EC 2.1.1.53: putrescine N-methyltransferase (BRENDA) (part 1 of 2)
Reaction: S-adenosyl-L-methionine + putrescine = S-adenosyl-L-homocysteine + N-methylputrescine
Class: Transferases > Transferring one-carbon groups > Methyltransferases
Synonyms: methyltransferase, putrescine, NtPMT, PMT, PMT1, PMT2, PMT3, PMT4, PMTI, PMTII, putrescine methyltransferase, putrescine N-methyltransferase, putrescine N-methyltransferase 1, putrescine N-methyltransferase I
KEGG pathways: Biosynthesis of secondary metabolites; Tropane, piperidine and pyridine alkaloid biosynthesis
MetaCyc pathways: 1-methylpyrrolinium biosynthesis

Feth, F.; Arfmann, H.A.; Wray, V.; Wagner, K.G. Determination of putrescine N-methyltransferase by high performance liquid chromatography (1985), Phytochemistry, 24, 921-923.
Organisms: Datura stramonium, Nicotiana tabacum
Protein: var. Samsun [Nicotiana tabacum]
Substrates and products: S-adenosyl-L-methionine + putrescine -> S-adenosyl-L-homocysteine + N-methylputrescine [Nicotiana tabacum, Datura stramonium]
KM: 0.15 mM for S-adenosyl-L-methionine [Datura stramonium]; 0.88 mM for putrescine [Datura stramonium]
Source tissue: root [Nicotiana tabacum, Datura stramonium]
Temperature optimum: 30 °C (assay at) [Nicotiana tabacum, Datura stramonium]
Thermal stability: 4 °C (3 h: 75% loss of activity, presence of 12.5% w/v glucose: 35% loss of activity) [Nicotiana tabacum, Datura stramonium]

Mizusaki, S.; Tanabe, Y.; Noguchi, M.; Tamaki, E. Phytochemical studies on tobacco alkaloids XIV, the occurrence (1971), Plant Cell Physiol., 12, 633-640.
Organisms: Nicotiana tabacum
Protein: Bright Yellow
Natural substrates and products: S-adenosyl-L-methionine + putrescine -> S-adenosyl-L-homocysteine + N-methylputrescine (enzyme is probably involved in nicotine biosynthesis)
Substrates and products: S-adenosyl-L-methionine + N-methylputrescine -> S-adenosylhomocysteine + N,N-dimethylputrescine (about 8% of activity compared to putrescine); S-adenosyl-L-methionine + putrescine -> S-adenosyl-L-homocysteine + N-methylputrescine
Cofactors: no requirement of cofactors
Metals and ions: Mg2+, Mn2+ and EDTA at 0.001 M have no influence
Activators (+): cysteine (slight activatory effect)
Inhibitors (-): Ag+ (0.1 mM, strong); p-chloromercuribenzoate (strong)
KM: 0.11 mM for S-adenosyl-L-methionine; 0.4 mM for putrescine
Specific activity: 0.051 µmol/min/mg (putrescine)
Source tissue: root (roots of decapitated plants show highest activity, no activity in leaves)
Molecular weight: 60000 Da (gel filtration)
pH optimum: 8-9
Temperature optimum: 26 °C (assay at)
Stability: 2-mercaptoethanol stabilizes
Storage: -20°C, 0.05 M phosphate buffer, pH 7.5, 0.01 M 2-mercaptoethanol, 12.5% glucose, stable for several weeks; 0°C, without addition of a sulfhydryl compound, most activity is lost within a few days

Walton, N.J.; Peerless, A.C.J.; Robins, R.J.; Rhodes, M.J.C.; Boswell, H.D.; Robins, D.J. Purification and properties of putrescine N-methyltransferase from transformed roots of Datura stramonium L (1994), Planta, 193, 9-15.
Organisms: Datura stramonium
Natural substrates and products: S-adenosyl-L-methionine + putrescine -> S-adenosyl-L-homocysteine + N-methylputrescine (enzyme catalyzes the initial reaction in the biosynthesis of tropane and pyrrolidine alkaloids from putrescine)
Substrates and products: requirement for substrate activity: two amino groups in a trans conformation, separated by four carbon atoms; substrate with little activity: 1,4 -diamino-cis-but-2-ene, not: aliphatic monoamines, 1,3-diaminopropane, 1,5-diaminopentane, N,N`-dimethyl-1,4-diamino-trans-but-2-ene, 1,3-diamino-2-hydroxypropane, 1,3-diaminoacetone, 1,4-diaminobut-2-yne, N-carbamoylputrescine; S-adenosyl-L-methionine + 1,4-diamino-2,3-dibromo-trans-but-2-ene -> S-adenosyl-L-homocysteine + ?; S-adenosyl-L-methionine + 1,4-diamino-2-hydroxybutane -> S-adenosyl-L-homocysteine + ?; S-adenosyl-L-methionine + 1,4-diamino-2-oxobutane -> S-adenosyl-L-homocysteine + ?; S-adenosyl-L-methionine + 1,4-diamino-trans-but-2-ene -> S-adenosyl-L-homocysteine + ?; S-adenosyl-L-methionine + 4-(aminomethyl)piperidine -> S-adenosyl-L-homocysteine + ?; S-adenosyl-L-methionine + putrescine -> S-adenosyl-L-homocysteine + N-methylputrescine (best substrate); S-adenosyl-L-methionine + trans-1,4-diamonocyclohexane -> S-adenosyl-L-homocysteine + ?
Inhibitors (-): 2-(aminomethyl)pyridine; 3-methylcadaverine; 4-(aminomethyl)pyridine; cadaverine; monoamines p.e. cyclohexylamine, exo-2-aminonorborane, n-butylamine, 4-methylcyclohexylamine, cyclopentylamine; not: 1,3-diaminopropane, 2-(2-aminoethyl)pyridine, 2-aminopyridine, 3-aminopyridine, 4-aminopyridine; N-methylputrescine; Na2SO4; S-adenosyl-L-homocysteine (competitive inhibitor)
Ki: 0.01 mM for S-adenosyl-L-homocysteine; 0.04 mM for cadaverine; 0.15 mM for N-methylputrescine
KM: 0.1 mM for S-adenosyl-L-methionine; 0.31 mM for putrescine
Source tissue: root
Molecular weight: 40000 Da (gel filtration); 360000 Da (SDS-PAGE)
pH optimum: pI: 5.3; 9
pH stability: 9.5 (20% loss of activity); 9.8 (35% loss of activity)
Storage: -20°C, 12.5% glucose for at least a week

Hashimoto, T.; Shoji, T.; Mihara, T.; Oguri, H.; Tamaki, K.; Suzuki, K.I.; Yamada, Y. Intraspecific variability of the tandem repeats in Nicotiana putrescine N-methyltransferases (1998), Plant Mol. Biol., 37, 25-37.
Organisms: Atropa belladonna, Hyoscyamus niger, Nicotiana otophora, Nicotiana tomentosiformis, Nicotiana sylvestris, Nicotiana tabacum
Protein: NsPMT2 (Q9SB10), NsPMT3 (Q9ZWT7), NsPMT2 (Q9ZWT8), LOC104222427 (Q9ZWT9) [Nicotiana sylvestris]; cv. Burley 21 seeds; strain cv. SR1 [Nicotiana tabacum]
Natural substrates and products: S-adenosyl-L-methionine + putrescine -> S-adenosyl-L-homocysteine + N-methylputrescine (enzyme catalyzes the initial reaction in the biosynthesis of tropane and pyrrolidine alkaloids from putrescine) [Nicotiana tabacum, Atropa belladonna, Hyoscyamus niger, Nicotiana tomentosiformis, Nicotiana otophora, Nicotiana sylvestris]; S-adenosyl-L-methionine + putrescine -> S-adenosyl-L-homocysteine + N-methylputrescine (enzyme is probably involved in nicotine biosynthesis) [Nicotiana tabacum, Atropa belladonna, Hyoscyamus niger, Nicotiana tomentosiformis, Nicotiana otophora, Nicotiana sylvestris]
Substrates and products: S-adenosyl-L-methionine + putrescine -> S-adenosyl-L-homocysteine + N-methylputrescine [Nicotiana tabacum, Atropa belladonna, Hyoscyamus niger, Nicotiana tomentosiformis, Nicotiana otophora, Nicotiana sylvestris]
Source tissue: leaf [Nicotiana tabacum, Atropa belladonna, Hyoscyamus niger, Nicotiana tomentosiformis, Nicotiana otophora, Nicotiana sylvestris]; root [Nicotiana tabacum, Atropa belladonna, Hyoscyamus niger, Nicotiana tomentosiformis, Nicotiana otophora, Nicotiana sylvestris]
Cloning: expressed in Escherichia coli, three genes isolated from Nicotiana sylvestris: NsPMT1, NsPMT2, NsPMT3 [Nicotiana sylvestris]

Shoji, T.; Yamada, Y.; Hashimoto, T. Jasmonate induction of putrescine N-methyltransferase genes in the root of Nicotiana sylvestris (2000), Plant Cell Physiol., 41, 831-839.
Organisms: Nicotiana sylvestris
Protein: NsPMT3 (Q9ZWT7), NsPMT2 (Q9ZWT8), LOC104222427 (Q9ZWT9)
Natural substrates and products: S-adenosyl-L-methionine + putrescine -> S-adenosyl-L-homocysteine + N-methylputrescine (enzyme catalyzes the initial reaction in the biosynthesis of tropane and pyrrolidine alkaloids from putrescine); S-adenosyl-L-methionine + putrescine -> S-adenosyl-L-homocysteine + N-methylputrescine (enzyme is probably involved in nicotine biosynthesis)
Substrates and products: S-adenosyl-L-methionine + putrescine -> S-adenosyl-L-homocysteine + N-methylputrescine
Source tissue: bark; endodermis; root; xylem
Cloning: expressed in xylem-tissues of roots, three genes isolated from Nicotiana sylvestris: NsPMT1, NsPMT2, NsPMT3, a highly conserved NsPMT 5'-flanking region is sufficient for tissue-specific and jasmonate-responsive expression of all three PMT genes

Sachan, N.; Falcone, D.L. Wound-induced gene expression of putrescine N-methyltransferase in leaves of Nicotiana tabacum (2002), Phytochemistry, 61, 797-805.
Organisms: Nicotiana tabacum
Protein: strain cv. SR1
Natural substrates and products: S-adenosyl-L-methionine + putrescine -> S-adenosyl-L-homocysteine + N-methylputrescine (enzyme possibly may play an additional, subtle role in alkaloid metabolsim in leaf tissue); S-adenosyl-L-methionine + putrescine -> S-adenosyl-L-homocysteine + N-methylputrescine (enzyme catalyzes the initial reaction in the biosynthesis of tropane and pyrrolidine alkaloids from putrescine)
Substrates and products: S-adenosyl-L-methionine + putrescine -> S-adenosyl-L-homocysteine + N-methylputrescine
Specific activity: 0.00016 µmol/min/mg (leaves); 0.0018 µmol/min/mg (roots)
Source tissue: leaf (low levels of activity); root
Cloning: expressed in roots and leaves

Suzuki, K.I.; Yamada, Y.; Hashimoto, T. Expression of Atropa belladonna putrescine N-methyltransferase gene in root pericycle (1999), Plant Cell Physiol., 40, 289-297.
Organisms: Atropa belladonna, Hyoscyamus niger
Protein: PMT1 (Q9S7W8), PMT2 (Q9XJ42) [Atropa belladonna]; HnPMT (Q9XJ41) [Hyoscyamus niger]
Natural substrates and products: S-adenosyl-L-methionine + putrescine -> S-adenosyl-L-homocysteine + N-methylputrescine (enzyme catalyzes the initial reaction in the biosynthesis of tropane and pyrrolidine alkaloids from putrescine) [Atropa belladonna, Hyoscyamus niger]; S-adenosyl-L-methionine + putrescine -> S-adenosyl-L-homocysteine + N-methylputrescine (enzyme is probably involved in nicotine biosynthesis) [Atropa belladonna, Hyoscyamus niger]
Substrates and products: S-adenosyl-L-methionine + putrescine -> S-adenosyl-L-homocysteine + N-methylputrescine [Atropa belladonna, Hyoscyamus niger]
Source tissue: root [Atropa belladonna, Hyoscyamus niger]
Cloning: AbPMT1 is expressed more strongly than ABPMT2 in the root [Atropa belladonna, Hyoscyamus niger]

Rothe, G.; Hachiya, A.; Yamada, Y.; Hashimoto, T.; Drager, B. Alkaloids in plants and root cultures of Atropa belladonna overexpressing putrescine N-methyltransferase (2003), J. Exp. Bot., 54, 2065-2070.
Organisms: Nicotiana tabacum
Protein: overexpression in Atropa belladonna
Source tissue: cell culture (root culture); plant
Application: synthesis (overexpression of enzyme leads to enhanced N-methylputrescine levels, but the subsequent alkaloid metabolites are not affected)

Zhang, L.; Ding, R.; Chai, Y.; Bonfill, M.; Moyano, E.; Oksman-Caldentey, K.M.; Xu, T.; Pi, Y.; Wang, Z.; Zhang, H.; Kai, G.; Liao, Z.; Sun, X.; Tang, K. Engineering tropane biosynthetic pathway in Hyoscyamus niger hairy root cultures (2004), Proc. Natl. Acad. Sci. USA, 101, 6786-6791.
Organisms: Hyoscyamus niger
Protein: overexpression of enzyme, coexpression of hyoscyamine 6 beta-hydroxylase
Source tissue: cell culture (root culture)
Application: synthesis (overexpression of enzyme is not sufficient to boost scopolamine biosynthesis. Simultaneous overexpression of enzyme and hyoscyamine 6 beta-hydroxylase results in sígnificant enhancement of scopolamine accumulation)

Teuber, M.; Azemi, M.E.; Namjoyan, F.; Meier, A.C.; Wodak, A.; Brandt, W.; Draeger, B. Putrescine N-methyltransferases-a structure-function analysis (2007), Plant Mol. Biol., 63, 787-801.
Organisms: Calystegia sepium, Datura inoxia, Datura stramonium, Physalis divaricata, Solanum dulcamara, Solanum lycopersicum
Protein: pmt (Q2KTH3) [Calystegia sepium]; pmt2 (Q2KTH1), pmt1 (Q2KTH2) [Datura inoxia]; PMT (Q70EW6) [Datura stramonium]; pmt (Q2KTH0) [Physalis divaricata]; pmt (Q2KTH4) [Solanum lycopersicum]
Substrates and products: S-adenosyl-L-methionine + putrescine -> S-adenosyl-L-homocysteine + N-methylputrescine [Solanum lycopersicum, Calystegia sepium, Physalis divaricata, Solanum dulcamara, Datura inoxia, Datura stramonium]
KM: 0.113 mM for putrescine [Solanum lycopersicum]; 0.12 mM for putrescine (PMT1) [Calystegia sepium]; 0.12 mM for putrescine (isoenzyme PMT1) [Calystegia sepium]; 0.169 mM for putrescine [Solanum dulcamara]; 0.281 mM for putrescine [Datura stramonium]
kcat: 0.047 s-1 for putrescine [Solanum dulcamara]; 0.086 s-1 for putrescine (PMT2) [Calystegia sepium]; 0.086 s-1 for putrescine (isoenzyme PMT2) [Calystegia sepium]; 0.16 s-1 for putrescine (PMT1) [Calystegia sepium]; 0.16 s-1 for putrescine (isoenzyme PMT1) [Calystegia sepium]; 0.19 s-1 for putrescine [Solanum lycopersicum]; 0.198 s-1 for putrescine [Physalis divaricata]; 0.359 s-1 for putrescine [Datura inoxia]; 0.383 s-1 for putrescine [Datura inoxia]; 0.383 s-1 for putrescine (PMT1) [Datura inoxia]; 0.388 s-1 for putrescine [Datura stramonium]
Source tissue: root [Solanum lycopersicum, Calystegia sepium, Physalis divaricata, Solanum dulcamara, Datura inoxia, Datura stramonium]
Variants: I136V (reduced PMT activity, about half of the wild-type activity) [Datura stramonium]; I141D (no PMT activity) [Datura stramonium]; I141D (mutant shows no activity) [Datura stramonium]; T117Q (no PMT activity) [Datura stramonium]; T117Q (mutant shows no activity) [Datura stramonium]; T117Q/I141D (no PMT activity) [Datura stramonium]; T117Q/I141D (mutant shows no activity) [Datura stramonium]
pH optimum: 9 [Physalis divaricata, Calystegia sepium, Solanum dulcamara, Datura inoxia, Datura stramonium, Solanum lycopersicum]; 9 (assay at) [Solanum lycopersicum, Calystegia sepium, Physalis divaricata, Solanum dulcamara, Datura inoxia, Datura stramonium]
Temperature optimum: 30 °C (assay at) [Solanum lycopersicum, Calystegia sepium, Physalis divaricata, Solanum dulcamara, Datura inoxia, Datura stramonium]
Cloning: expressed in Rosetta-gami (DE3) cells [Solanum lycopersicum, Calystegia sepium, Physalis divaricata, Solanum dulcamara, Datura inoxia, Datura stramonium]; into vector pET21d and transferred into Escherichia coli Rosetta-gami (DE3) cells [Physalis divaricata, Calystegia sepium, Solanum dulcamara, Datura inoxia, Datura stramonium, Solanum lycopersicum]
Purification: gel filtration, approximately 95% pure [Physalis divaricata, Calystegia sepium, Solanum dulcamara, Datura inoxia, Datura stramonium, Solanum lycopersicum]
Application: protein model of PMT based on the crystal structure of SPDS suggests that overall protein folds are comparable, the respective cosubstrates S-adenosylmethionine and decarboxylated S-adenosylmethionine, however, appear to bind differentially to the active sites of both enzymes, and the substrate putrescine adopts a different position [Datura stramonium]
Names used: PMT [Solanum lycopersicum, Physalis divaricata, Solanum dulcamara, Datura stramonium]; PMT1 [Calystegia sepium, Datura inoxia]; PMT2 [Calystegia sepium, Datura inoxia]; putrescine N-methyltransferase [Solanum lycopersicum, Calystegia sepium, Physalis divaricata, Solanum dulcamara, Datura inoxia, Datura stramonium]

Paschalidis, K.A.; Roubelakis-Angelakis, K.A. Sites and regulation of polyamine catabolism in the tobacco plant. Correlations with cell division/expansion, cell cycle progression, and vascular development (2005), Plant Physiol., 138, 2174-2184.
Organisms: Nicotiana tabacum
Substrates and products: S-adenosyl-L-methionine + putrescine -> S-adenosyl-L-homocysteine + N-methylputrescine
Source tissue: internode; leaf (apical, peripheral, and central regions, increases with age); petiole (acropetal and basipetal regions); root (young and old roots in developing plants, accumulates in young roots); shoot (apical cells, increases with age)
Application: different polyamine catabolic processes in hypergeous and hypogeous tissues, duality in polyamine catabolic pathways involves correlation of amine oxidases with PMT for the production of nicotine alkaloids, and with POX for the lignification, cell wall formation, and vascular differentiation
Names used: PMT

Stenzel, O.; Teuber, M.; Draeger, B. Putrescine N-methyltransferase in Solanum tuberosum L., a calystegine-forming plant (2006), Planta, 223, 200-212.
Organisms: Hyoscyamus niger, Solanum tuberosum
Protein: HnPMT (Q9XJ41) [Hyoscyamus niger]; pmt (Q70AR0) [Solanum tuberosum]
Substrates and products: inactive with n-butylamine, 1,6-diaminohexane and 1,7-diaminoheptane, the PMT enzyme of potato appears to be specific for putrescine, it does not accept other mono-, di- or tri-amines [Solanum tuberosum]; S-adenosyl-L-methionine + putrescine -> S-adenosyl-L-homocysteine + N-methylputrescine [Hyoscyamus niger, Solanum tuberosum]
Inhibitors (-): 1,6-diaminohexane (weaker inhibitor) [Solanum tuberosum]; 1,7-Diaminoheptane (weaker inhibitor) [Solanum tuberosum]; cadaverine (strong inhibitor) [Solanum tuberosum]; n-butylamine (strong inhibitor) [Solanum tuberosum]
KM: 0.25 mM for putrescine (PMT1) [Solanum tuberosum]
Source tissue: root (very weak signal) [Solanum tuberosum]; tuber (transcript only in potato tuber eyes at sprouting start and in 1 and 3 mm long sprouts) [Solanum tuberosum]
Molecular weight: 38180 Da [Solanum tuberosum]
Cloning: pmt1 and pmt2 cloned into pET-21d vector, PMT1 expressed in Escherichia coli Rosetta-gami (DE3), PMT2 expressed in Escherichia coli BL21 (DE3) and Rosetta-gami (DE3), pmt1 yields active enzymes, while pmt2 expression results in insoluble protein [Solanum tuberosum]
Purification: by Ni2+ chelate affinity chromatography [Solanum tuberosum]
Application: chimera proteins obtained by fusion of fragments of Solanum tuberosum pmt2 and Hyoscyamus niger pmt are active as PMT [Hyoscyamus niger]; no functional protein translated from Solanum tuberosum pmt2, chimera proteins obtained by fusion of fragments of Solanum tuberosum pmt2 and Hyoscyamus niger pmt are active as PMT, if the initial part of pmt2 is used, indicating that a mutation in the terminal part of the gene causes insolubility of the enzyme [Solanum tuberosum]
Names used: PMT [Hyoscyamus niger]; PMT1 [Solanum tuberosum]; PMT2 [Solanum tuberosum]

Zhang, L.; Yang, B.; Lu, B.; Kai, G.; Wang, Z.; Xia, Y.; Ding, R.; Zhang, H.; Sun, X.; Chen, W.; Tang, K. Tropane alkaloids production in transgenic Hyoscyamus niger hairy root cultures over-expressing putrescine N-methyltransferase is methyl jasmonate-dependent (2006), Planta, 225, 887-896.
Organisms: Hyoscyamus niger, Nicotiana tabacum
Substrates and products: S-adenosyl-L-methionine + putrescine -> S-adenosyl-L-homocysteine + N-methylputrescine [Nicotiana tabacum, Hyoscyamus niger]
Activators (+): methyl jasmonate (considerable increase of PMTase either in the transgenic hairy roots or the control) [Hyoscyamus niger]; methyl jasmonate (considerably increases PMTase in tobacco pmt overexpressed Hyoscyamus niger plants) [Nicotiana tabacum]; methyl jasmonate (enhances PMTase activity) [Nicotiana tabacum]
Source tissue: root [Nicotiana tabacum]; root (PMT activity in transgenic hairy root cultures is 5fold higher than that in the wild-type root) [Hyoscyamus niger]
Variants: cDNA from Nicotiana tabacum encoding PMT is introduced into the genome of a scopolamine-producing Hyoscyamus niger mediated by the disarmed Agrobacterium tumefaciens strain C58C1, which also carries Agrobacterium rhizogenes Ri plasmid pRiA4, and expressed under the control of the CaMV 35S promoter. Hairy root lines transformed with pmt present 5fold higher PMT activity than the control, and the methylputrescine levels of the resulting engineered hairy roots increase up to 5fold compared to the control and wild-type roots, but no increase in tropane alkaloids measured. After methyl jasmonate treatment, a considerable increase of PMTase and endogenous H6Hase as well as an increase in scopolamine content is found either in the transgenic hairy roots or the control [Nicotiana tabacum]
Cloning: tobacco pmt gene with a selectable marker (nptII) gene and the T-DNA of pRiA4 of Agrobacterium rhizogenes introduced into Hyoscyamus niger leaf explants using disarmed Agrobacterium tumefaciens C58C1 strain [Nicotiana tabacum, Hyoscyamus niger]
Names used: PMT [Nicotiana tabacum, Hyoscyamus niger]; putrescine N-methyltransferase [Nicotiana tabacum]

Liu, T.; Zhu, P.; Cheng, K.D.; Meng, C.; Zhu, H.X. Molecular cloning and expression of putrescine N-methyltransferase from the hairy roots of Anisodus tanguticus (2005), Planta Med., 71, 987-989.
Organisms: Anisodus tanguticus
Protein: PMT (Q68HB1)
Substrates and products: S-adenosyl-L-methionine + putrescine -> S-adenosyl-L-homocysteine + N-methylputrescine
Inhibitors (-): Ag+ (51% inhibition by 5 mM); Ca2+ (28% inhibition by 5 mM); Cr2+ (31% inhibition by 5 mM); Cu2+ (73% inhibition by 5 mM); EDTA (23% inhibition by 5 mM); Fe2+ (33% inhibition by 5 mM); Fe3+ (14% inhibition by 5 mM); Mg2+ (28% inhibition by 5 mM); Mn2+ (26% inhibition by 5 mM); no enzyme activity without the addition of S-adenosyl-L-methionine; Ni2+ (71% inhibition by 5 mM); Zn2+ (27% inhibition by 5 mM)
Source tissue: root
Subunits: x * 37000, SDS-PAGE
Molecular weight: 37000 Da (x * 37000, SDS-PAGE)
pH optimum: 7.4
pH range: 5-9.5
Temperature optimum: 35 °C
Cloning: into pETat-32a(+) vector and expressed in Escherichia coli BL21trxB(DE3)
Purification: by HiTrap affinity chromatography and gel filtration
Application: the deduced amino acid sequence of Anisodus tanguticus shows 92% identity with both Hyoscyamus niger and Atropa belladonna PMT
Names used: PMT

Biastoff, S.; Teuber, M.; Zhou, Z.S.; Draeger, B. Colorimetric activity measurement of a recombinant putrescine N-methyltransferase from Datura stramonium (2006), Planta Med., 72, 1136-1141.
Organisms: Datura stramonium
Substrates and products: S-adenosyl-L-methionine + putrescine -> S-adenosyl-L-homocysteine + N-methylputrescine
Inhibitors (-): S-adenosyl-L-homocysteine
pH range: 8-9
Storage: 4°C, glycine-NaOH buffer, pH 9, stable for 1 month
Cloning: expressed in Escherichia coli Rosetta-gami (DE3), transformed with a pET-21d vector encoding pmt
Purification: by Ni2+-chelate affinity chromatography
Application: analysis (convenient and accurate enzyme-coupled colorimetric PMT assay, based on the conversion of S-adenosyl-L-homocysteine by 5'-methylthioacenosine/S-adenosylhomocysteine nucleosidase and S-ribosylhomocysteine lyase)
Names used: PMT

Biastoff, S.; Reinhardt, N.; Reva, V.; Brandt, W.; Draeger, B. Evolution of putrescine N-methyltransferase from spermidine synthase demanded alterations in substrate binding (2009), FEBS Lett., 583, 3367-3374.
Organisms: Datura stramonium
Protein: PMT (Q70EW6)
Substrates and products: S-adenosyl-L-methionine + putrescine -> S-adenosyl-L-homocysteine + N-methylputrescine
KM: 0.0561 mM for S-adenosyl-L-methionine (wild type enzyme, in 20 mM HEPES, pH 8.0, 2 mM dithiothreitol, 1 mM ascorbic acid, at 37°C); 0.0758 mM for putrescine (SPDS-PMT chimeric enzyme consisting of 144 N-terminal amino acids of spermidine synthase and 162 C-terminal amino acids of putrescine N-methyltransferase, in 20 mM HEPES, pH 8.0, 2 mM dithiothreitol, 1 mM ascorbic acid, at 37°C); 0.2054 mM for putrescine (wild type enzyme, in 20 mM HEPES, pH 8.0, 2 mM dithiothreitol, 1 mM ascorbic acid, at 37°C); 0.5299 mM for putrescine (PMT-SPDS chimeric enzyme consisting of 181 N-terminal amino acids of putrescine N-methyltransferase and 165 C-terminal amino acids of spermidine synthase, in 20 mM HEPES, pH 8.0, 2 mM dithiothreitol, 1 mM ascorbic acid, at 37°C)
kcat: 0.4 s-1 for putrescine (PMT-SPDS chimeric enzyme consisting of 181 N-terminal amino acids of putrescine N-methyltransferase and 165 C-terminal amino acids of spermidine synthase, in 20 mM HEPES, pH 8.0, 2 mM dithiothreitol, 1 mM ascorbic acid, at 37°C); 0.69 s-1 for putrescine (SPDS-PMT chimeric enzyme consisting of 144 N-terminal amino acids of spermidine synthase and 162 C-terminal amino acids of putrescine N-methyltransferase, in 20 mM HEPES, pH 8.0, 2 mM dithiothreitol, 1 mM ascorbic acid, at 37°C); 5.14 s-1 for putrescine (wild type enzyme, in 20 mM HEPES, pH 8.0, 2 mM dithiothreitol, 1 mM ascorbic acid, at 37°C)
Subunits: homodimer (gel filtration)
Cloning: expressed in Escherichia coli M15[pREP4] cells
Names used: PMT

Kai, G.; Zhang, Y.; Chen, J.; Li, L.; Yan, X.; Zhang, R.; Liao, P.; Lu, X.; Wang, W.; Zhou, G. Molecular characterization and expression analysis of two distinct putrescine N-methyltransferases from roots of Anisodus acutangulus (2009), Physiol. Plant., 135, 121-129.
Organisms: Anisodus acutangulus
Protein: PMT1 (B4YSH2), PMT2 (B4YSH3) (PMT1 (B4YSH2): isoform PMT1; PMT2 (B4YSH3): isoform PMT2)
Substrates and products: S-adenosyl-L-methionine + putrescine -> S-adenosyl-L-homocysteine + N-methylputrescine
Expression: up-regulated (isoform PMT1 expression is upregulated by methyl jasmonate in all tissues, reaching the highest level after 24 h of the treatment); up-regulated (isoform PMT2 expression is upregulated by methyl jasmonate in all tissues, reaching the highest level after 24 h of the treatment)
Source tissue: leaf; root (expressed strongly in roots); stem
Molecular weight: 37220 Da (isoform PMT1, calculated from amino acid sequence); 38120 Da (isoform PMT2, calculated from amino acid sequence)
pI: 5.5 (isoform PMT1, calculated from amino acid sequence); 6.3 (isoform PMT2, calculated from amino acid sequence)
Names used: PMT1 (isoform); PMT2 (isoform)

Biastoff, S.; Brandt, W.; Draeger, B. Putrescine N-methyltransferase--the start for alkaloids (2009), Phytochemistry, 70, 1708-1718.
Organisms: Anisodus acutangulus, Anisodus tanguticus, Atropa belladonna, Calystegia sepium, Capsicum annuum, Ipomoea batatas, Datura inoxia, Datura metel, Datura stramonium, Hyoscyamus niger, Nicotiana attenuata, Nicotiana benthamiana, Nicotiana sylvestris, Nicotiana tabacum, Physalis divaricata, Scopolia parviflora, Solanum dulcamara, Solanum lycopersicum, Solanum tuberosum
Protein: PMT1 (B4YSH2), PMT2 (B4YSH3) [Anisodus acutangulus]; PMT (Q68HB1) [Anisodus tanguticus]; PMT1 (Q9S7W8), PMT2 (Q9XJ42) [Atropa belladonna]; pmt (Q2KTH3) [Calystegia sepium]; pmt2 (Q2KTH1), pmt1 (Q2KTH2) [Datura inoxia]; PMT (A0PFY1) [Datura metel]; PMT (Q70EW6) [Datura stramonium]; HnPMT (Q9XJ41) [Hyoscyamus niger]; PMT2 (Q93XQ4), PMT1 (Q93XQ5) [Nicotiana attenuata]; PMT (B1NYI5) [Nicotiana benthamiana]; NsPMT3 (Q9ZWT7), LOC104222427 (Q9ZWT9) [Nicotiana sylvestris]; PMT1 (Q42963), PMT4 (Q9SEH4), PMT3 (Q9SEH5), PMT2 (Q9SEH7) [Nicotiana tabacum]; pmt (Q2KTH0) [Physalis divaricata]; Q4VQ73 [Scopolia parviflora]; pmt (B1VK31) [Solanum dulcamara]; pmt (Q2KTH4) [Solanum lycopersicum]; pmt (Q70AR0) [Solanum tuberosum]
Substrates and products: S-adenosyl-L-methionine + putrescine -> S-adenosyl-L-homocysteine + N-methylputrescine [Capsicum annuum, Ipomoea batatas, Atropa belladonna, Hyoscyamus niger, Nicotiana sylvestris, Physalis divaricata, Anisodus tanguticus, Calystegia sepium, Datura inoxia, Datura stramonium, Solanum lycopersicum, Solanum tuberosum, Datura metel, Nicotiana attenuata, Nicotiana benthamiana, Nicotiana tabacum, Scopolia parviflora, Solanum dulcamara, Anisodus acutangulus]
Inhibitors (-): 1,3-diaminopropane [Anisodus acutangulus, Anisodus tanguticus, Atropa belladonna, Calystegia sepium, Capsicum annuum, Datura inoxia, Datura metel, Datura stramonium, Hyoscyamus niger, Ipomoea batatas, Nicotiana attenuata, Nicotiana benthamiana, Nicotiana sylvestris, Nicotiana tabacum, Physalis divaricata, Scopolia parviflora, Solanum dulcamara, Solanum lycopersicum, Solanum tuberosum]; cadaverine [Anisodus acutangulus, Anisodus tanguticus, Atropa belladonna, Calystegia sepium, Capsicum annuum, Datura inoxia, Datura metel, Datura stramonium, Hyoscyamus niger, Ipomoea batatas, Nicotiana attenuata, Nicotiana benthamiana, Nicotiana sylvestris, Nicotiana tabacum, Physalis divaricata, Scopolia parviflora, Solanum dulcamara, Solanum lycopersicum, Solanum tuberosum]; n-butylamine (strong inhibitor; strong inhibitor) [Anisodus acutangulus, Atropa belladonna, Datura inoxia, Nicotiana attenuata, Nicotiana sylvestris]; n-butylamine (strong inhibitor) [Anisodus tanguticus, Calystegia sepium, Capsicum annuum, Datura metel, Datura stramonium, Hyoscyamus niger, Ipomoea batatas, Nicotiana benthamiana, Physalis divaricata, Scopolia parviflora, Solanum dulcamara, Solanum lycopersicum, Solanum tuberosum]; n-butylamine (strong inhibitor; strong inhibitor; strong inhibitor; strong inhibitor) [Nicotiana tabacum]; N-methyl-1,3-diaminopropane [Anisodus acutangulus, Anisodus tanguticus, Atropa belladonna, Calystegia sepium, Capsicum annuum, Datura inoxia, Datura metel, Datura stramonium, Hyoscyamus niger, Ipomoea batatas, Nicotiana attenuata, Nicotiana benthamiana, Nicotiana sylvestris, Nicotiana tabacum, Physalis divaricata, Scopolia parviflora, Solanum dulcamara, Solanum lycopersicum, Solanum tuberosum]; N-methylputrescine (inhibitor with approximately competitive interaction kinetics to putrescine; inhibitor with approximately competitive interaction kinetics to putrescine) [Anisodus acutangulus, Atropa belladonna, Datura inoxia, Nicotiana attenuata, Nicotiana sylvestris]; N-methylputrescine (inhibitor with approximately competitive interaction kinetics to putrescine) [Anisodus tanguticus, Calystegia sepium, Capsicum annuum, Datura metel, Datura stramonium, Hyoscyamus niger, Ipomoea batatas, Nicotiana benthamiana, Physalis divaricata, Scopolia parviflora, Solanum dulcamara, Solanum lycopersicum, Solanum tuberosum]; N-methylputrescine (inhibitor with approximately competitive interaction kinetics to putrescine; inhibitor with approximately competitive interaction kinetics to putrescine; inhibitor with approximately competitive interaction kinetics to putrescine; inhibitor with approximately competitive interaction kinetics to putrescine) [Nicotiana tabacum]
KM: 0.042 mM for S-adenosyl-L-methionine [Datura stramonium]; 0.1 mM for S-adenosyl-L-methionine [Datura stramonium]; 0.108 mM for putrescine [Datura stramonium]; 0.12 mM for putrescine (isoform PMT1) [Calystegia sepium]; 0.169 mM for putrescine [Solanum dulcamara]; 0.242 mM for putrescine [Solanum tuberosum]; 0.3 mM for putrescine [Datura stramonium]; 0.31 mM for putrescine [Datura stramonium]
kcat: 0.047 s-1 for putrescine [Solanum dulcamara]; 0.086 s-1 for putrescine (isoform PMT2) [Calystegia sepium]; 0.131 s-1 for putrescine [Solanum tuberosum]; 0.16 s-1 for putrescine (isoform PMT1) [Calystegia sepium]; 0.198 s-1 for putrescine [Physalis divaricata]; 0.359 s-1 for putrescine (isoform PMT2) [Datura inoxia]; 0.383 s-1 for putrescine (isoform PMT1) [Datura inoxia]; 0.388 s-1 for putrescine [Datura stramonium]; 1.73 s-1 for putrescine [Datura stramonium]
Source tissue: leaf [Capsicum annuum, Ipomoea batatas, Atropa belladonna, Hyoscyamus niger, Nicotiana sylvestris, Physalis divaricata, Anisodus tanguticus, Calystegia sepium, Datura inoxia, Datura stramonium, Solanum lycopersicum, Solanum tuberosum, Datura metel, Nicotiana attenuata, Nicotiana benthamiana, Nicotiana tabacum, Scopolia parviflora, Solanum dulcamara, Anisodus acutangulus]; root [Capsicum annuum, Ipomoea batatas, Atropa belladonna, Hyoscyamus niger, Nicotiana sylvestris, Physalis divaricata, Anisodus tanguticus, Calystegia sepium, Datura inoxia, Datura stramonium, Solanum lycopersicum, Solanum tuberosum, Datura metel, Nicotiana attenuata, Nicotiana benthamiana, Nicotiana tabacum, Scopolia parviflora, Solanum dulcamara, Anisodus acutangulus]; stem [Capsicum annuum, Ipomoea batatas, Atropa belladonna, Hyoscyamus niger, Nicotiana sylvestris, Physalis divaricata, Anisodus tanguticus, Calystegia sepium, Datura inoxia, Datura stramonium, Solanum lycopersicum, Solanum tuberosum, Datura metel, Nicotiana attenuata, Nicotiana benthamiana, Nicotiana tabacum, Scopolia parviflora, Solanum dulcamara, Anisodus acutangulus]
Cloning: expressed in Escherichia coli [Capsicum annuum, Ipomoea batatas, Atropa belladonna, Hyoscyamus niger, Nicotiana sylvestris, Physalis divaricata, Anisodus tanguticus, Calystegia sepium, Datura inoxia, Datura stramonium, Solanum lycopersicum, Solanum tuberosum, Datura metel, Nicotiana attenuata, Nicotiana benthamiana, Nicotiana tabacum, Scopolia parviflora, Solanum dulcamara, Anisodus acutangulus]
Names used: PMT [Capsicum annuum, Ipomoea batatas, Hyoscyamus niger, Physalis divaricata, Anisodus tanguticus, Datura stramonium, Solanum lycopersicum, Solanum tuberosum, Datura metel, Nicotiana benthamiana, Scopolia parviflora, Solanum dulcamara]; PMT1 (isoform) [Atropa belladonna, Nicotiana sylvestris, Calystegia sepium, Datura inoxia, Nicotiana attenuata, Nicotiana tabacum, Anisodus acutangulus]; PMT2 (isoform) [Atropa belladonna, Calystegia sepium, Datura inoxia, Nicotiana attenuata, Nicotiana tabacum, Anisodus acutangulus]; PMT3 (isoform) [Nicotiana sylvestris, Nicotiana tabacum]; PMT4 (isoform) [Nicotiana tabacum]